Variant: KCND3 mutation
KEGG variant 3752v1, Homo sapiens
Type: 
Gene: KCND3  A-type voltage-gated potassium channel KCND3 isoform 1

[Variations]
* mutations; OmimVar: 605411

[Networks]
* Spinocerebellar ataxia (nt06462)

[Diseases]
* Spinocerebellar ataxia (SCA) (H00063)

[References]
* Lee YC et al. Mutations in KCND3 cause spinocerebellar ataxia type 22. Ann Neurol 72:859-69 (2012) doi:10.1002/ana.23701
